Heme O biosynthesis in Clavibacter sepedonicus (Clavibacter michiganensis subsp. sepedonicus)

Class: Porphyrin-containing compound metabolism

Sub-pathway: heme O from protoheme
Step 1 of 1: Protoheme IX farnesyltransferase, gene ctaB (CMS1977), UniProt B0REI2, EC 2.5.1.141
  heme b + (2E,6E)-farnesyl diphosphate + H2O = Fe(II)-heme o + diphosphate [RHEA:28070]
  Location: Cell membrane; Multi-pass membrane protein
  Evidence for the pathway: by sequence model
